Relations of Homo sapiens MYOZ1 in Comparative Toxicogenomics Database, through Pathway Commons
This database curates links between chemicals and genes. Its gene-to-gene pairs are inferred by rule, often only because both genes are linked to the same chemical, so the cited papers may not show a direct effect.

MYOZ1 has its expression controlled by NOG [PMID 27188386]; TGFB1 [PMID 30165855].
MYOZ1 is affected by 17beta-estradiol [PMID 30165855]; 4,4'-sulfonyldiphenol [PMID 31601247]; CGP 52608 [PMID 28238834]; Resveratrol [PMID 23557933]; S-(1,2-dichlorovinyl)-L-cysteine [PMID 35811015]; aflatoxin B1 [PMID 30157460]; benzo[a]pyrene [PMID 27901495]; dorsomorphin [PMID 27188386]; fonofos [PMID 22847954]; lipopolysaccharide [PMID 35811015]; methylmercury chloride [PMID 28001369]; parathion [PMID 22847954]; pentanal [PMID 26079696]; phenylmercury acetate [PMID 26272509, 27188386]; sunitinib [PMID 31533062]; terbufos [PMID 22847954]; triclosan [PMID 30510588]; valproic acid [PMID 26272509, 27188386].
MYOZ1 is in a complex with RORA.